Organism: Bacillus subtilis 168
Source: DBTBS 4.1

Genes
Genes Synonyms Direction Genome position Function COG ID
yxeI
- 4062543..4063529 COG3049M
yxeJ
- 4062329..4062556

 

Operon evidence: Northern blotting (1.2 kb transcript)
Reference: Yoshida K, et al. (2000), BSORF

Promoters

No Data

Terminator

No Data

Regulated operon: yxeIJ
